FASLG (Fas ligand (TNF superfamily, member 6))
Signalling relations curated in SPIKE. Organism: Homo sapiens.

Upstream: TP53 activates (+) FASLG by transcription regulation [Maecker 2000, PMID 10969818]
Upstream: Foxos activates (+) FASLG by transcription regulation [van der Horst 2007, PMID 17522590]
Upstream: FOXO3 activates (+) FASLG by transcription regulation [Yang 2006, PMID 16865280] [Brunet 1999, PMID 10102273] [Brunet 2004, PMID 14976264]
Upstream: STAT1 activates (+) FASLG by translational regulation [Battle 2002, PMID 12108949]
Upstream: AP-1_I activates (+) FASLG by transcription regulation [Kasibhatla 1998, PMID 9660938]
Upstream: EGR1 activates (+) FASLG by transcription regulation [Yang Y 2002, PMID 11909874]
Upstream: NFkB activates (+) FASLG by transcription regulation [Kasibhatla 1998, PMID 9660938] [matsui k 1998, PMID 9759866] [kasibhatla s 1999, PMID 9873041]
Downstream: FASLG activates (+) FAS by physical interaction [Starling 1997, PMID 9126929] [Schneider 1997, PMID 9228058]
Interacts with: TEC [PMID 19807924]; CACNB3 [PMID 19807924]; NCK1 [PMID 19807924]; EPS8L3 [PMID 19807924]; SPTA1 [PMID 19807924]; SRC (IP) [PMID 16713569]; AHSA1 [PMID 19807924]; SH3GL3 [PMID 19807924]; SLC22A3 [PMID 19807924]; CASP8 (Y2H) [PMID 16498403, 17145710]; CASP10 (Y2H) [PMID 16498403, 17145710]; SORBS3 [PMID 19807924]; SNX18 (IP) [PMID 19807924]; FYB1 [PMID 19807924]; FYN (IP) [PMID 16713569]; SH3PXD2B [PMID 19807924]; SNX33 (IP) [PMID 19807924]; KALRN [PMID 19807924]; GRB2 (IP) [PMID 16713569]; PSTPIP1 [PMID 16204241, 19807924]; DNMBP [PMID 19807924]; FADD (Y2H) [PMID 16498403, 17145710]; ITSN2 [PMID 19807924]; MYO15A [PMID 19807924]; SNX9 (IP) [PMID 19807924]
Interacts with: BAIAP2L1 [PMID 19807924]; NCKIPSD [PMID 19807924]; CACNB4 [PMID 19807924]; HSD17B7 [PMID 19807924]; SRGAP3 [PMID 19807924]; PIK3R1 [PMID 19807924]; SH3RF2 [PMID 19807924]; SRGAP1 [PMID 19807924]; GRAP (IP) [PMID 16713569]; SLK [PMID 19807924]; NCOA1 [PMID 19807924]; SRGAP2 [PMID 19807924]; FAS (Y2H) [PMID 17145710]; BTK [PMID 19807924]; DOCK4 [PMID 19807924]; APBB1 (IP) [PMID 16713569]; SH3PXD2A [PMID 19807924]; TJP3 [PMID 19807924]; MPP4 [PMID 19807924]; SAMSN1 [PMID 19807924]; NCF1 [PMID 19807924]